# Sodium acetate Drug Metabolism Action Pathway (PW146134)

Organism: Homo sapiens
Category: Drug Action

## Compounds and other labels in the diagram
Sodium